Organism: Phenylobacterium zucineum HLK1
Source: RegPrecise 3
Regulator type: RNA regulatory element
Size: 1 genes in 1 operons
Method: comparative genomics reconstruction; positions are relative to the first gene's start codon

Regulated operons:
Operon ribH2
  Element: TGCGTTCTCAGGGCG... at -267 (score 65.6)
  ribH2 (PHZ_c1938): 6,7-dimethyl-8-ribityllumazine synthase (EC 2.5.1.9)

Regulon: FMN regulon
Biological process: Riboflavin biosynthesis
Effector: Flavin mononucleotide
Regulator family: RF00050
Regulog: FMN - Caulobacterales
